Pathway figure: The Elg1-RFC Clamp-Loading Complex Performs a Role in Sister Chromatid Cohesion
Paper: The Elg1-RFC Clamp-Loading Complex Performs a Role in Sister Chromatid Cohesion. Marie E. Maradeo, et al. PLoS One. 2009;4(3):e4707. PMC2650802, F7

Caption: Ctf18-RFC and Elg1-RFC exhibit separate and distinct activities relative to Ctf7p-dependent cohesion establishment but both promote Mcd1p-dependent cohesion maintenance. Ctf7p and Mcd1p both promote the Rad24-RFC DNA damage response pathway. Note that Ctf18-RFC, Elg1-RFC, Rfc1-RFC and Rad24-RFC all participate in PCNA clamp dynamics while Rad24-RFC functions exclusively in Rad17/Mec3/Ddc1 clamp dynamics. Cohesion-based pathways are shown in red, DNA damage repair pathways are shown in blue. Dashed boxes indicate RFC cellular roles.
